Autophagosome and lysosome fusion, trans-SNARE
KEGG network element N01720, Homo sapiens
Type: Reference

## Definition
(VAMP8,STX7) == SNAP29 == (STX17,YKT6)

## Steps
1. (VAMP8,STX7) forms a complex with SNAP29.
2. SNAP29 forms a complex with (STX17,YKT6).

## Genes
  VAMP8; vesicle associated membrane protein 8 (GeneID 8673)
  STX7; syntaxin 7 (GeneID 8417)
  SNAP29; synaptosome associated protein 29 (GeneID 9342)
  STX17; syntaxin 17 (GeneID 55014)
  YKT6; YKT6 v-SNARE homolog (GeneID 10652)

## Network maps
  Autophagy (nt06532)

## Pathways
  Autophagy - animal (hsa04140)

## References
  Zhao YG and Zhang H. Autophagosome maturation: An epic journey from the ER to lysosomes. J Cell Biol 218:757-770 (2019) doi:10.1083/jcb.201810099
  Yu L et al. Autophagy pathway: Cellular and molecular mechanisms. Autophagy 14:207-215 (2018) doi:10.1080/15548627.2017.1378838
